Organism: Bos taurus
Type: enzyme
General function: Involved in sugar binding

## Associated metabolites
Sucrose

Protein: Dectin-2 alpha isoform (gene CLEC6A, UniProt Q3LUH2, BMDBP02016)